CD96 (Homo sapiens): relations recorded in Comparative Toxicogenomics Database
Gene-to-gene relations here were derived automatically, often by joining two papers through a shared chemical. They need not mean that one gene acts on the other.

CD96 has its expression controlled by TGFB1 [PMID 30165855].
CD96 is affected by 17beta-estradiol [PMID 17404688, 30165855]; 2-palmitoylglycerol [PMID 37199045]; Arsenic Trioxide [PMID 31307525]; CGP 52608 [PMID 28238834]; benzo[a]pyrene [PMID 27901495]; cyclosporin A [PMID 27989131]; disodium selenite [PMID 18175754]; nickel atom [PMID 24768652, 25583101]; omacetaxine mepesuccinate [PMID 31307525]; paracetamol [PMID 26690555]; progesterone [PMID 17404688]; troglitazone [PMID 28934090].
CD96 is in a complex with RORA.